Reaction: GDP (MNXM1103285) + Type IB glycolipid (MNXM163600) = GDP-L-fucose (MNXM1106004) + G00038 (MNXM9309)
Not balanced or not checked.
Compounds:
- GDP (MNXM1103285; chebi:58189), C10H12N5O11P2, charge -3, SMILES NC1=NC2=C(N=CN2[C@@H]2O[C@H](COP(=O)([O-])OP(=O)([O-])[O-])[C@@H](O)[C@H]2O)C(=O)N1
- Type IB glycolipid (MNXM163600; biggM:galfucgalacglcgalgluside_hs), C57H99N2O32*, charge 0, SMILES [*]C(=O)N[C@@H](CO[C@@H]1O[C@H](CO)[C@@H](O[C@@H]2O[C@H](CO)[C@H](O)[C@H](O[C@@H]3O[C@H](CO)[C@@H](O)[C@H](O[C@@H]4O[C@H](CO)[C@H](O)[C@H](O[C@H]5O[C@H](CO)[C@H](O)[C@H](O)[C@H]5O)[C@H]4O[C@@H]4O[C@@H](C)[C@@H](O)[C@@H](O)[C@@H]4O)[C@H]3NC(C)=O)[C@H]2O)[C@H](O)[C@H]1O)[C@H](O)/C=C/CCCCCCCCCCCCC
- GDP-L-fucose (MNXM1106004; seedM:cpd00272), C16H23N5O15P2, charge -2, SMILES C[C@@H]1O[C@@H](OP(=O)([O-])OP(=O)([O-])OC[C@H]2O[C@@H](N3C=NC4=C3N=C(N)NC4=O)[C@H](O)[C@@H]2O)[C@@H](O)[C@H](O)[C@@H]1O
- G00038 (MNXM9309; keggG:G00038)

The same reaction in each source database:
- ModelSEED: GDP-L-fucose + G00038 = GDP + Type IB glycolipid

Names: galactoside 2-alpha-L-fucosyltransferase / xyloglucan alpha-(1,2)-fucosyltransferase (FUT1) (FT1); R_R06170_c; type 1 galactoside alpha-(1,2)-fucosyltransferase
EC numbers: 2.4.1.69 (type 1 galactoside alpha-(1,2)-fucosyltransferase)
Source identifiers: ModelSEED rxn31302
MetaNetX MNXR179738
